Type: complex
Organism: Homo sapiens

Targets:
[this complex] up-regulates the activity of APP by cleavage. PMID 19958215
[this complex] up-regulates the activity of NOTCH (protein family) by cleavage. PMID 25610395
[this complex] up-regulates NOTCH (protein family) by cleavage. PMID 23729744
[this complex] up-regulates the activity of NOTCH1 by cleavage. PMID 25610395
[this complex] up-regulates the activity of NOTCH2 by cleavage. PMID 25610395
[this complex] up-regulates the activity of NOTCH3 by cleavage. PMID 25610395
[this complex] up-regulates the activity of NOTCH4 by cleavage. PMID 25610395
[this complex] down-regulates the quantity of DSCAM by cleavage. PMID 30745319
[this complex] down-regulates the quantity of DSCAML1 by cleavage. PMID 30745319

Regulator: gamma-secretase
Identifier: SIGNOR-C98
Members: PSEN1, NCSTN, APH1A, PSENEN